Biosynthesis of neomycin in Streptomyces fradiae ATCC 10745 = DSM 40063

Organism: Streptomyces fradiae ATCC 10745 = DSM 40063 (NCBI taxon 1319510)
Biosynthetic class: saccharide
Locus: AJ629247.1
Annotation: completeness unknown, quality questionable.

Compounds
- neomycin: C23H46N6O13, 614.3123 Da; SMILES NC[C@H]1O[C@H](O[C@@H]2[C@@H](CO)O[C@@H](O[C@@H]3[C@@H](O)[C@H](N)C[C@H](N)[C@H]3O[C@H]3O[C@H](CN)[C@@H](O)[C@H](O)[C@H]3N)[C@@H]2O)[C@H](N)[C@@H](O)[C@@H]1O; bioactivity: antibacterial; database ids npatlas:NPA09494, pubchem:8378

Genes, in cluster order
- CAF33300.1 (544 aa, + strand): hypothetical protein
- CAF33301.1 (311 aa, + strand): putative ATPase
- CAF33302.1 (1793 aa, + strand): putative multidomain-regulator
- CAF33303.1 (82 aa, + strand): putative pectinesterase (possible fragmentary and non-functional)
- CAF33304.1 (180 aa, + strand): putative integral membrane protein
- CAF33305.1 (98 aa, - strand): hypothetical protein
- aphA (CAF33306.1; 268 aa, - strand): aminoglycoside 3'-phosphotransferase. predicted role: other; domains APH
- neoG (CAF33307.1; 431 aa, - strand): possible regulator, NeoG
- neoH (CAF33308.1; 173 aa, - strand): possible regulator, NeoH
- neoI (CAF33309.1; 175 aa, - strand): possible regulator, NeoI
- neoE (CAF33310.1; 340 aa, + strand): putative 3-amino-2,3-dideoxy-scyllo-inositol 1-dehydrogenase, NeoE. predicted role: biosynthetic; domains ADSI-DH, ADH_N, ADH_zinc_N
- neoS (CAF33311.1; 424 aa, + strand): putative bifunctional L-glutamine:ketocyclitol aminotransferase I and II, NeoS. predicted role: biosynthetic; domains DegT_DnrJ_EryC1
- neoC (CAF33312.1; 430 aa, + strand): putative 2-deoxy-scyllo-inosose synthase, NeoC. predicted role: biosynthetic; domains DOIS, DHQ_synthase
- neoM (CAF33313.1; 419 aa, + strand): putative UDP-NAc-glucosamine:2-deoxystreptamine 4-glycosyltransferase, NeoM. predicted role: biosynthetic, additional; domains Glycos_transf_1
- neoT (CAF33314.1; 666 aa, + strand): putative ABC transporter, ATP-binding protein, NeoT. predicted role: transport
- neoU (CAF33315.1; 594 aa, + strand): putative ABC transporter, ATP-binding protein, NeoU. predicted role: transport
- neoQ (CAF33316.1; 541 aa, + strand): putative bifunctional neomycin 6'-and 6'''-dehydrogenase, NeoQ
- neoN (CAF33317.1; 299 aa, + strand): putative Fe-S oxidoreductase, NeoN
- neoP (CAF33318.1; 233 aa, + strand): putative phosphatase in neomycin pathway, NeoP. predicted role: biosynthetic, additional
- neoX (CAF33319.1; 83 aa, + strand): hypothetical protein, NeoX
- neoF (CAF33320.1; 366 aa, + strand): putative hexosaminyltransferase II or mannosyltransferase, NeoF
- neoD (CAF33321.1; 279 aa, + strand): putative 2-N-acetylhexosamine deacetylase, NeoD. predicted role: biosynthetic, additional; domains PIG-L
- neoL (CAF33322.1; 660 aa, - strand): putative neomycin production protein, NeoL. predicted role: biosynthetic, additional; domains NeoL
- neoB (CAF33323.1; 416 aa, + strand): putative bifunctional neomycin 6'-and 6'''-aminotransferase, NeoB. predicted role: biosynthetic, additional; domain order Aminotran_3
- neoA (CAF33324.1; 1293 aa, + strand): putative neomycin production protein, NeoA
- aacC8 (CAF33325.1; 287 aa, - strand): AacC8. predicted role: resistance
- neoR (CAF33326.1; 886 aa, - strand): putative regulator, NeoR. predicted role: regulatory
- neoY (CAF33327.1; 73 aa, + strand): hypothetical protein, NeoY
- CAF33328.1 (173 aa, + strand): hypothetical protein
- CAF33329.1 (140 aa, - strand): hypothetical protein
- CAF33330.1 (454 aa, - strand): putative serine protease
- CAF33331.1 (316 aa, - strand): putative lysR-family regulatory protein. predicted role: regulatory
- CAF33332.1 (739 aa, + strand): putative isocitrate dehydrogenase
- CAF33333.1 (629 aa, + strand): putative heat shock protein HSP70
- CAF33334.1 (113 aa, + strand): hypothetical protein
- CAF33335.1 (152 aa, + strand): putative integral membrane protein
- CAF33336.1 (254 aa, + strand): hypothetical protein
- CAF33337.1 (128 aa, - strand): putative proton-dependent transporter

References: PMID 19362651, doi:10.1002/9780470149676.ch2